Organism: Homo sapiens
Source: DisGeNet, disease

Members (12):
- AIFM1, CNR1, DIABLO, FAAH, GDNF, HTT, IP6K2, MAOA, MAOB, OGG1, RCAN1, SLC29A1

Category: Akinetic-Rigid Variant of Huntington Disease